ifih1 (ZFIN:ZDB-GENE-081104-438)
GO-CAM causal activity model. Organism: Danio rerio.

Annotated activities:
- ifih1 acts causally upstream of or within regulation of DNA-templated transcription [direct assay: PMID 24116956]
- ifih1 has protein binding; input nod2 [physical interaction: PMID 27235368]
- ifih1 has protein heterodimerization activity; input mavs [physical interaction: PMID 24116956]